Signed pathway graph from Reactome. Organism: Homo sapiens.

FGB is released or formed from Fibrinogen
FGA is released or formed from Fibrinogen
 1-37 is released or formed from factor XIII
factor XIII cleaved tetramer is a complex of factor XIII
factor XIIIa is a complex of factor XIII cleaved tetramer, Ca2+
F13B is released or formed from factor XIII cleaved tetramer, Ca2+
UniProt:P12259 F5 subunit 738 1573 738-1573 is released or formed from UniProt:P12259 F5 subunit 29 2224 29-2224
F2 is released or formed from factor Xa, F2
PROC is released or formed from protein C
PROS1 activates or gives rise to (+) factor Vi
antithrombin III:heparin is a complex of SERPINC1
activated thrombin (factor IIa) is a complex of Va:Xa complex (prothrombinase), F2
thrombin:antithrombin III:heparin is a complex of antithrombin III:heparin, activated thrombin (factor IIa)
thrombin:antithrombin III:heparin activates or gives rise to (+) thrombin:cleaved antithrombin III:heparin
thrombin:cleaved antithrombin III:heparin activates or gives rise to (+) thrombin:cleaved antithrombin III
activated thrombin:thrombomodulin is a complex of THBD, activated thrombin (factor IIa)
activated protein C is a complex of activated thrombin:thrombomodulin, Platelet Factor 4, protein C
activated protein C activates or gives rise to (+) factor Vi
factor Va is a complex of activated thrombin (factor IIa), UniProt:P12259 F5 subunit 29 2224 29-2224
factor Va activates or gives rise to (+) factor Vi
Va:Xa complex (prothrombinase) is a complex of factor Va, factor Xa
fibrin monomer is a complex of activated thrombin (factor IIa), Fibrinogen
fibrin multimer is a complex of fibrin monomer
NH4+ is released or formed from fibrin multimer
UniProt:P00488 F13A1 subunit 1 37 1-37 is released or formed from fibrin multimer, activated thrombin (factor IIa), factor XIII

Genes (10): F13A1, F13B, F2, F5, FGA, FGB, PROC, PROS1, SERPINC1, THBD

Pathway: Common Pathway